# host glycan degradation locus of Bacteroides ovatus (PUL0424)

Experimentally studied polysaccharide utilization locus (dbCAN-PUL).
Substrate: host glycan
Direction: degradation
Organism: Bacteroides ovatus
Genome: AAXF02000052.1, 427830-453092
Loci: BACOVA_04094-BACOVA_04111
Evidence: microarray
PMID: 22205877
CAZyme families: GH130_2,GH163,GH18,GH92
Paper: Recognition and degradation of plant cell wall polysaccharides by two human gut symbionts. 22205877, PLoS Biol. 2011 Dec;9(12):e1001221. doi: 10.1371/journal.pbio.1001221. Epub 2011 Dec 20.

Symbiotic bacteria inhabiting the human gut have evolved under intense pressure to utilize complex carbohydrates, primarily plant cell wall glycans in our diets. These polysaccharides are not digested by human enzymes, but are processed to absorbable short chain fatty acids by gut bacteria. The Bacteroidetes, one of two dominant bacterial phyla in the adult gut, possess broad glycan-degrading abilities. These species use a series of membrane protein complexes, termed Sus-like systems, for catabolism of many complex carbohydrates. However, the role of these systems in degrading the chemically diverse repertoire of plant cell wall glycans remains unknown. Here we show that two closely related human gut Bacteroides, B. thetaiotaomicron and B. ovatus, are capable of utilizing nearly all of the major plant and host glycans, including rhamnogalacturonan II, a highly complex polymer thought to be recalcitrant to microbial degradation. Transcriptional profiling and gene inactivation experiments revealed the identity and specificity of the polysaccharide utilization loci (PULs) that encode individual Sus-like systems that target various plant polysaccharides. Comparative genomic analysis indicated that B. ovatus possesses several unique PULs that enable degradation of hemicellulosic polysaccharides, a phenotype absent from B. thetaiotaomicron. In contrast, the B. thetaiotaomicron genome has been shaped by increased numbers of PULs involved in metabolism of host mucin O-glycans, a phenotype that is undetectable in B. ovatus. Binding studies of the purified sensor domains of PUL-associated hybrid two-component systems in conjunction with transcriptional analyses demonstrate that complex oligosaccharides provide the regulatory cues that induce PUL activation and that each PUL is highly specific for a defined cell wall polymer. These results provide a view of how these species have diverged into different carbohydrate niches by evolving genes that target unique suites of available polysaccharides, a theme that likely applies to disparate bacteria from the gut and other habitats.

Genes in order:

BACOVA_04094, 1-162 (-): hypothetical protein
BACOVA_04095, 150-950 (-): hypothetical protein
BACOVA_04096, 974-2173 (-): hypothetical protein
BACOVA_04097, 2182-3321 (-): CAZyme, GH18
BACOVA_04098, 3349-4899 (-): transporter, TC 8.A.46.2.1
BACOVA_04099, 4917-8219 (-): transporter, TC 1.B.14.6.13
BACOVA_04100, 8598-9833 (+): site-specific recombinase, phage integrase family
BACOVA_04101, 9951-10142 (+): hypothetical protein
BACOVA_04102, 10221-10373 (+): hypothetical protein
BACOVA_04103, 10460-13288 (+): transporter, TC 1.B.14.6.13
BACOVA_04104, 13307-14884 (+): transporter, TC 8.A.46.2.2
BACOVA_04105, 14917-15981 (+): CAZyme, GH18
BACOVA_04106, 16004-17215 (+): hypothetical protein
BACOVA_04107, 17239-18204 (+): F5/8 type C domain protein
BACOVA_04108, 18408-20570 (+): CAZyme, GH163
BACOVA_04109, 20669-21997 (+): hypothetical protein
BACOVA_04110, 21975-22982 (+): CAZyme, GH130_2
BACOVA_04111, 22990-25263 (+): CAZyme, GH92